MNXR137724: GABA transport via ABC system periplasm

Reaction: 4-aminobutanoate [side 1] + H(+) [side 1] + ADP [side 1] + phosphate [side 1] = 4-aminobutanoate [side 2] + ATP [side 1] + H2O [side 1]
Mass and charge balanced. Transport between compartments.
Compounds:
- 4-aminobutanoate (MNXM192; chebi:59888), C4H9NO2, charge 0, SMILES [NH3+]CCCC(=O)[O-]
- H(+) (MNXM1; mnx:PROTON), H, charge 1, SMILES [H+]
- ADP (MNXM40333; chebi:456216), C10H12N5O10P2, charge -3, SMILES NC1=NC=NC2=C1N=CN2[C@@H]1O[C@H](COP(=O)([O-])OP(=O)([O-])[O-])[C@@H](O)[C@H]1O
- phosphate (MNXM9; chebi:43474), HO4P, charge -2, SMILES [H]OP(=O)([O-])[O-]
- ATP (MNXM3; chebi:30616), C10H12N5O13P3, charge -4, SMILES NC1=NC=NC2=C1N=CN2[C@@H]1O[C@H](COP(=O)([O-])OP(=O)([O-])OP(=O)([O-])[O-])[C@@H](O)[C@H]1O
- H2O (WATER; mnx:WATER), H2O, charge 0, SMILES [H]O[H]

The same reaction in each source database:
- BiGG 4ABUTabcpp (GABA transport via ABC system periplasm): 4-Aminobutanoate [cytosol] + ADP C10H12N5O10P2 [cytosol] + H+ [cytosol] + Phosphate [cytosol] = ATP C10H12N5O13P3 [cytosol] + H2O H2O [cytosol] + 4-Aminobutanoate [periplasm]
- MetaCyc TRANS-RXN-480: 4-aminobutanoate [outside] + ATP [inside] + H2O [inside] => 4-aminobutanoate [inside] + ADP [inside] + phosphate [inside] + H+ [inside]
- ModelSEED rxn13794 (4-Aminobutyrate transport via ABC system; 3ABUTabc): H2O [inside] + ATP [inside] + GABA [outside] = ADP [inside] + Phosphate [inside] + H+ [inside] + GABA [inside]
